Reaction: mithramycin DK [side 1] + H(+) [side 2] + ADP [side 2] + phosphate [side 2] = mithramycin DK [side 2] + ATP [side 2] + H2O [side 2]
Mass and charge balanced. Transport between compartments.

The same reaction in each source database:
- ModelSEED: H2O [inside] + ATP [inside] + Mithramycin DK [inside] = ADP [inside] + Phosphate [inside] + H+ [inside] + Mithramycin DK [outside]

Names: xenobiotic-transporting ATPase; 3.6.3.44-RXN.ce.metaexp.CPD-14355_CPD-14355; ATP phosphohydrolase (steroid-exporting); ATP phosphohydrolase (xenobiotic-exporting); MDR protein; P-glycoprotein; PDR protein; multidrug-resistance protein; pleiotropic-drug-resistance protein; steroid-transporting ATPase
EC numbers: 3.6.3.44 (Transferred entry: 7.6.2.2)
Source identifiers: ModelSEED rxn18843
MetaNetX MNXR175145
